Reaction catalysed:
- keto-L-sorbose(out) + N(pros)-phospho-L-histidyl-[protein] = L-sorbose 1-phosphate(in) + L-histidyl-[protein]
Rhea reactions: keto-L-sorbose(out) + N(pros)-phospho-L-histidyl-[protein] = L-sorbose 1-phosphate(in) + L-histidyl-[protein] (RHEA:49296)

Swiss-Prot proteins (2 in 2 organisms):
- Klebsiella pneumoniae: sorB (P37081)
- Lacticaseibacillus casei (Lactobacillus casei): sorB (Q9RGG4)

This is EC 2.7.1.206, protein-N(pi)-phosphohistidine--L-sorbose phosphotransferase.
Other names: L-sorbose PTS permease
Class: Transferases (EC 2.-.-.-) > Transferring phosphorus-containing groups (EC 2.7.-.-) > Phosphotransferases with an alcohol group as acceptor (EC 2.7.1.-)
Comments:
- This enzyme is a component (known as enzyme II) of a phosphoenolpyruvate (PEP)-dependent, sugar transporting phosphotransferase system (PTS).
- The system, which is found only in prokaryotes, simultaneously transports its substrate from the periplasm or extracellular space into the cytoplasm and phosphorylates it.
- The phosphate donor, which is shared among the different systems, is a phospho-carrier protein of low molecular mass that has been phosphorylated by EC 2.7.3.9.
- Enzyme II, on the other hand, is specific for a particular substrate, although in some cases alternative substrates can be transported with lower efficiency.
- The reaction involves a successive transfer of the phosphate group to several amino acids within the enzyme before the final transfer to the substrate.
- Formerly EC 2.7.1.69.
